Prostate cancer
Key event 2135, AOP-Wiki

Level of organisation: Individual
Upstream events: prostatic intraepithelial neoplasia

Part of:
- Androgen receptor activation leading to prostate cancer (AOP 495, as adverse outcome)